SARS2
Organism: Homo sapiens
Identifier: Q9NP81
Protein name: Serine--tRNA ligase, mitochondrial

Regulation collected from pathway and interaction resources:
ATF4 (Cyclic AMP-dependent transcription factor ATF-4) induces transcription of SARS2 [SIGNOR; PMID 33384352]
Transcription factors without a cited paper, each regulates transcription of SARS2: MYC [HOCOMOCO, JASPAR, RegNetwork, TRED, DoRothEA confidence C]

Intercellular roles and location: intracellular